Lymphoplasmacytic lymphoma
KEGG disease H00011
Category: Cancer

Lymphoplasmacytic lymphoma (LPL)/Waldenstrom's macroglobulinemia (WM) is a non-Hodgkin lymphoma (NHL) subtype. LPL/WM is a neoplasm of small B-lymphocytes, plasmacytoid lymphocytes, and plasma cells, usually involving bone marrow, lymph nodes, and the spleen. WM can be distinguished clinically from LPL on the basis of a detectable IgM monoclonal spike in serum. In the general population, LPL/WM is a very rare disease, accounting for only 1%-2% of all hematologic malignancies, reflected in an incidence rate of 3-4 cases per million people per year. The t(9;14)(p13;q32) is present in near 50% of cases of LPL. This chromosomal translocation involves a junction between 9p13 and the switch micro region of the Ig heavy chain locus on 14q32. The 9p13 breakpoint contains the PAX-5 gene which encodes a B-cell specific transcription factor involved in the control of B-cell proliferation and differentiation. The translocation causes the juxtaposition of the PAX-5 gene to the IgH locus in the opposite direction of transcription, resulting in an 11-fold over-expression of PAX-5 mRNA.

## Genes
Pax5-IgH (translocation) (paired box 5)

## Drugs
Ibrutinib
Pemigatinib (FGFR1 rearrangement)
Ibritumomab tiuxetan (CD20-directed)

## Parent group
Non-Hodgkin lymphoma

## Classification
Human diseases in ICD-11 classification > 02 Neoplasms > Neoplasms of haematopoietic or lymphoid tissues > Mature B-cell neoplasms > 2A85  Other specified mature B-cell neoplasms or lymphoma
Tumor markers [br08442.html]

## Cross-references
ICD-11: 2A85.4

## References
Kristinsson SY et al. Genetics- and immune-related factors in the pathogenesis of lymphoplasmacytic lymphoma/ Waldenstrom's macroglobulinemia. Clin Lymphoma Myeloma 9:23-6 (2009) PMID:19362964 [description]
Vitolo U et al. Lymphoplasmacytic lymphoma-Waldenstrom's macroglobulinemia. Crit Rev Oncol Hematol 67:172-85 (2008) PMID:18499469 [description, gene, carcinogen]
Arber DA. Molecular diagnostic approach to non-Hodgkin's lymphoma. J Mol Diagn 2:178-90 (2000) PMID:11232108 [gene, tumor type]
Kuppers R. Mechanisms of B-cell lymphoma pathogenesis. Nat Rev Cancer 5:251-62 (2005) PMID:15803153 [gene]
Iida S et al. Chromosomal rearrangement of the PAX-5 locus in lymphoplasmacytic lymphoma with t(9;14)(p13;q32). Leuk Lymphoma 34:25-33 (1999) doi:10.3109/10428199909083377
Ohno H et al. The t(9;14)(p13;q32) translocation in B-cell non-Hodgkin's lymphoma. Leuk Lymphoma 36:435-45 (2000) doi:10.3109/10428190009148390
Patel P et al. Azathioprine induced hodgkin lymphoma: a case report and review of literature. Am J Clin Oncol 28:427-8 (2005) PMID:16062089 [carcinogen]
Kolman A et al. Genotoxic effects of ethylene oxide, propylene oxide and epichlorohydrin in humans: update review (1990-2001). Mutat Res 512:173-94 (2002) PMID:12464351 [carcinogen]
Schottenfeld D and Beebe-Dimmer JL. Advances in cancer epidemiology: understanding causal mechanisms and the evidence for implementing interventions. Annu Rev Public Health 26:37-60 (2005) PMID:15760280 [carcinogen]
Abnet CC. Carcinogenic food contaminants. Cancer Invest 25:189-96 (2007) PMID:17530489 [carcinogen]
